Reactive Oxygen Species in Regulating Lymphangiogenesis and Lymphatic Function
Reactive Oxygen Species in Regulating Lymphangiogenesis and Lymphatic Function. Bhupesh Singla, et al. Cells. 2022 Jun;11(11):1750. PMC9179518, F1

Role of ROS in regulating lymphangiogenesis and lymphatic function. Activation of VEGFR3 present in LECs by its ligand VEGF-C induces optimal Nox4-derived H2O2 production, which in turn enhances VEGFR3 autophosphorylation and stimulates downstream pro-lymphangiogenic signaling (upper panel). Oxidized LDL and RSPO2 inhibit lymphangiogenesis via suppression of Akt/eNOS pathway. Under diabetic condition, excessive H2O2 generation elevates epsin expression and promotes VEGFR3 degradation, leading to attenuated lymphangiogenesis and reduced lymphatic transport. In inflammatory condition, supra-physiological NO production by CD11b+ myeloid immune cells surrounding LVs contributes to nitrosative stress leading to the suppression of lymphatic contractions and inducing LV leakiness (lower panel).

Automatic matches of the figure's words to Homo sapiens gene names (unchecked): RSPO2, CD36, LGR4, NOX4, VEGFC
